Organism: Zea mays (Maize)

Member: Phosphoenolpyruvate carboxylase 2, gene PEP4, UniProt P51059, EC 4.1.1.31
  oxaloacetate + phosphate = phosphoenolpyruvate + hydrogencarbonate [RHEA:28370]
  Cofactors: Mg(2+)
  Regulation: By light-reversible phosphorylation.
  Location: Cytoplasm

Pathway: C3 acid pathway (photosynthesis) in Zea mays (Maize).
